One lipid class (a kind of Ganglioside), from SwissLipids.
SMILES: [C@@H]1([C@@H]([C@H]([C@@H](O)[C@H](O1)CO)O)NC(C)=O)O[C@@H]2[C@H](O[C@]3(O[C@]([C@@H]([C@H](C3)O)NC(C)=O)([C@@H]([C@H](O[C@]4(O[C@]([C@@H]([C@H](C4)O)NC(C)=O)([C@@H]([C@@H](CO)O[C@]5(O[C@]([C@@H]([C@H](C5)O)NC(C)=O)([C@@H]([C@@H](CO)O)O)[H])C(=O)[O-])O)[H])C(=O)[O-])CO)O)[H])C(=O)[O-])[C@H]([C@H](O[C@@H]6[C@H](O[C@@H](OC[C@@H]([C@@H](*)O)NC(=O)*)[C@@H]([C@H]6O)O)CO)O[C@@H]2CO)O

This is Ganglioside GT2.